EC 2.3.1.298: ultra-long-chain ceramide synthase (BRENDA)
KEGG pathways: Sphingolipid metabolism
BRENDA pathways: ceramide biosynthesis
MetaCyc pathways: acylceramide biosynthesis and processing; ceramide de novo biosynthesis; sphingolipid biosynthesis (plants)

Mizutani, Y.; Kihara, A.; Igarashi, Y. LASS3 (longevity assurance homologue 3) is a mainly testis-specific (dihydro)ceramide synthase with relatively broad substrate specificity (2006), Biochem. J., 398, 531-538 .
Organisms: Mus musculus
Protein: Cers3 (Q1A3B0)
Natural substrates and products: fatty acyl-CoA + dihydrosphingosine -> ceramide + CoA
Substrates and products: arachidoyl-CoA + dihydrosphingosine -> CoA + N-arachidoyl-dihydrosphingosine (weak activity); behenoyl-CoA + dihydrosphingosine -> CoA + N-behenoyldihydrosphingosine; cerotoyl-CoA + dihydrosphingosine -> CoA + N-cerotoyl-dihydrosphingosine (weak activity); lignoceroyl-CoA + dihydrosphingosine -> CoA + N-lignoceroyldihydrosphingosine; the enzyme exhibits relatively low substrate specificity toward fatty-acyl CoAs; palmitoyl-CoA + dihydrosphingosine -> CoA + N-palmitoyldihydrosphingosine (high activity); stearoyl-CoA + dihydrosphingosine -> CoA + N-stearoyldihydrosphingosine (highest activity)
Inhibitors (-): fumonisin B1
Source tissue: testis (enzyme expression is limited almost solely to testis)
Cloning: expressed in HEK-293T cells
Names used: (dihydro)ceramide synthase; LASS3 (gene name, longevity assurance homologue 3); LASS3-long (transcriptional variant)

Park, J.; Park, W.; Futerman, A. Ceramide synthases as potential targets for therapeutic intervention in human diseases (2014), Biochim. Biophys. Acta, 1841, 671-681 .
Organisms: Mus musculus
Natural substrates and products: an ultra-long-chain fatty acyl-CoA + a sphingoid base -> an ultra-long-chain ceramide + CoA (C26-C34)
Substrates and products: dotriacontanoyl-CoA + sphinganine -> dotriacontanoyl-ceramide + CoA; hexacosanoyl-CoA + sphinganine -> hexacosanoyl ceramide + CoA
Function: malfunction (enzyme mutations are associated with skin ichthyosis. Enzyme-deficient mice show death after birth due to transepidermal water loss, hyperkeratosis, deficient cornification, and increased susceptibility to Candida albicans infection)
Source tissue: skin (the enzyme is expressed in the upper stratum spinosum and stratum granulosumof the skin); testis
Names used: CerS3

Holmes, R.S.; Barron, K.A.; Krupenko, N.I. Ceramide synthase 6 comparative analysis, phylogeny and evolution (2018), Biomolecules, 8, 111 .
Organisms: Danio rerio, Gallus gallus, Homo sapiens, Mus musculus
Protein: A0A140LFW4 [Danio rerio]; CERS3 (F1N8P2) [Gallus gallus]; CERS3 (Q8IU89) [Homo sapiens]; Cers3 (Q1A3B0) [Mus musculus]
Natural substrates and products: an ultra-long-chain fatty acyl-CoA + a sphingoid base -> an ultra-long-chain ceramide + CoA (the enzyme exhibits a broad acyl chain preference synthesizing C26-C32 acyl chain ceramides) [Mus musculus, Homo sapiens, Gallus gallus, Danio rerio]
Source tissue: skin [Mus musculus, Homo sapiens, Gallus gallus, Danio rerio]; testis [Mus musculus, Homo sapiens, Danio rerio]
Subunits: x * 45066, calculated from amino acid sequence [Danio rerio]; x * 45302, calculated from amino acid sequence [Gallus gallus]; x * 46081, calculated from amino acid sequence [Mus musculus]; x * 46316, calculated from amino acid sequence [Homo sapiens]
pI: 7.2 (calculated from amino acid sequence) [Danio rerio]; 7.6 (calculated from amino acid sequence) [Homo sapiens]; 8.3 (calculated from amino acid sequence) [Mus musculus]; 8.9 (calculated from amino acid sequence) [Gallus gallus]
Names used: CerS3 [Mus musculus, Homo sapiens, Gallus gallus, Danio rerio]

Jensen, J.M.; Forl, M.; Winoto-Morbach, S.; Seite, S.; Schunck, M.; Proksch, E.; Schutze, S. Acid and neutral sphingomyelinase, ceramide synthase, and acid ceramidase activities in cutaneous aging (2005), Exp. Dermatol., 14, 609-618 .
Organisms: Mus musculus, Mus musculus SKH-1
Protein: Cers3 (Q1A3B0) [Mus musculus, Mus musculus SKH-1]
Metals and ions: Mg2+ (activates) [Mus musculus]
Function: physiological function (epidermal ceramides are generated by sphingomyelin hydrolysis or synthesis from sphingosin and fatty acids and are degraded by ceramidase. In aged skin occur decreased levels of stratum corneum ceramides. Epidermal acid sphingomyelinase (A-SMase) generates ceramides with structural function in the stratum corneum lipid bilayers, which provide for the permeability barrier function of the skin. Reduced A-SMase and ceramide synthase activities are found in the epidermis of aged mice, but ceramidase activity is not age-dependent) [Mus musculus]
Source tissue: epidermis [Mus musculus]; skin (aged skin shows decreased levels of stratum corneum ceramides. Comparison of activities of epidermal A-SMase, ceramide synthase, and ceramidase in chronologically aged versus young hairless mouse skin. Reduced A-SMase and ceramide synthase activities are found in the epidermis of aged mice, but ceramidase activity is not age-dependent) [Mus musculus]; stratum corneum (aged skin shows decreased levels of stratum corneum ceramides) [Mus musculus]
pH optimum: 7.4 (assay at) [Mus musculus]
Temperature optimum: 37 °C (assay at) [Mus musculus]
Names used: ceramide synthase [Mus musculus]; ceramide synthase 3 [Mus musculus]

Georgopapadakou, N. Antifungals targeted to sphingolipid synthesis Focus on inositol phosphorylceramide synthase (2000), Expert Opin. Investig. Drugs, 9, 1787-1796 .
Organisms: Saccharomyces cerevisiae
Natural substrates and products: an ultra-long-chain fatty acyl-CoA + phytosphingosine -> phytoceramide + CoA
Inhibitors (-): Alternaria toxin; australifungin; fumonisin B1
Names used: phytoceramide synthase

Sandhoff, R. Very long chain sphingolipids tissue expression, function and synthesis (2010), FEBS Lett., 584, 1907-1913 .
Organisms: Mus musculus
Natural substrates and products: an ultra-long-chain fatty acyl-CoA + sphingosine -> an ultra-long-chain ceramide + CoA (the enzyme uses acyl-CoAs longer than 26 carbon atoms in length)
Source tissue: skin; testis
Names used: CerS3

Jennemann, R.; Rabionet, M.; Gorgas, K.; Epstein, S.; Dalpke, A.; Rothermel, U.; Bayerle, A.; van der Hoeven, F.; Imgrund, S.; Kirsch, J.; Nickel, W.; Willecke, K.; Riezman, H.; Groene, H.J.; Sandhoff, R. Loss of ceramide synthase 3 causes lethal skin barrier disruption (2012), Hum. Mol. Genet., 21, 586-608 .
Organisms: Homo sapiens, Mus musculus
Natural substrates and products: an ultra-long-chain fatty acyl-CoA + a sphingoid base -> an ultra-long-chain ceramide + CoA (C26-C36) [Mus musculus, Homo sapiens]
Substrates and products: cerotoyl-CoA + sphingosine -> cerotoyl ceramide + CoA [Mus musculus, Homo sapiens]; lignoceroyl-CoA + sphingosine -> lignoceroyl ceramide + CoA [Mus musculus, Homo sapiens]; montanoyl-CoA + sphingosine -> montanoyl ceramide + CoA (bona fide substrate) [Mus musculus, Homo sapiens]; the enzyme also uses long-chain and very-long-chain fatty acyl-CoAs as substrate [Mus musculus, Homo sapiens]; palmitoyl-CoA + sphingosine -> CoA + N-palmitoylsphingosine [Mus musculus, Homo sapiens]; stearoyl-CoA + sphingosine -> CoA + N-stearoylsphingosine [Mus musculus, Homo sapiens]
Function: malfunction (enzyme deficiency in mice results in complete loss of ultra-long-chain acyl moities (C26 or higher), lack of continuous extracellular lipid lamellae and a non-functional cornified lipid envelope. Consequently newborn mutant mice die shortly after birth from transepidermal water loss. Mutant skin is also prone to Candida albicans infection) [Mus musculus]
Source tissue: keratinocyte [Mus musculus, Homo sapiens]; skin (the enzyme localizes to upper stratum spinosum and stratum granulosum) [Mus musculus, Homo sapiens]; testis [Mus musculus]
Cloning: expressed in HeLa cells [Mus musculus, Homo sapiens]
Names used: ceramide synthase 3 [Mus musculus, Homo sapiens]; CerS3 [Mus musculus, Homo sapiens]

Rabionet, M.; Bayerle, A.; Jennemann, R.; Heid, H.; Fuchser, J.; Marsching, C.; Porubsky, S.; Bolenz, C.; Guillou, F.; Groene, H.J.; Gorgas, K.; Sandhoff, R. Male meiotic cytokinesis requires ceramide synthase 3-dependent sphingolipids with unique membrane anchors (2015), Hum. Mol. Genet., 24, 4792-4808 .
Organisms: Mus musculus
Natural substrates and products: an ultra-long-chain fatty acyl-CoA + a sphingoid base -> an ultra-long-chain ceramide + CoA
Substrates and products: the enzyme also accepts long or very long fatty acyl-CoAs as substrate
Function: malfunction (enzyme loss leads to tubular atrophy and apoptosis of predominantly primary spermatocytes); physiological function (the enzyme is quintessential for male fertility)
Expression: up-regulated (the enzyme is upregulated first during meiosis and later on in mid-late spermiogenesis, in spermatocytes and in elongated spermatids)
Source tissue: spermatid; spermatocyte; testis
Names used: ceramide synthase 3; CerS3

Sassa, T.; Hirayama, T.; Kihara, A. Enzyme activities of the ceramide synthases CERS2-6 are regulated by phosphorylation in the C-terminal region (2016), J. Biol. Chem., 291, 7477-7487 .
Organisms: Homo sapiens
Natural substrates and products: an ultra-long-chain fatty acyl-CoA + a sphingoid base -> an ultra-long-chain ceramide + CoA
Substrates and products: arachidoyl-CoA + sphingosine -> arachidoyl ceramide + CoA; behenoyl-CoA + sphingosine -> CoA + N-behenoylsphingosine; cerotoyl-CoA + sphingosine -> cerotoyl ceramide + CoA; stearoyl-CoA + sphingosine -> CoA + N-stearoylsphingosine
Function: physiological function (the enzyme is essential for spermatogenesis and fertility)
Post-translational modification: phosphoprotein (phosphorylation mildly increases the catalytic activity of the enzyme by 28%)
Cloning: expressed in HEK-293T cells
Names used: CerS3

Ferreira, N.S.; Engelsby, H.; Neess, D.; Kelly, S.L.; Volpert, G.; Merrill, A.H.; Futerman, A.H.; Faergeman, N.J. Regulation of very-long acyl chain ceramide synthesis by acyl-CoA-binding protein (2017), J. Biol. Chem., 292, 7588-7597 .
Organisms: Mus musculus
Natural substrates and products: an ultra-long-chain fatty acyl-CoA + a sphingoid base -> an ultra-long-chain ceramide + CoA
Substrates and products: hexacosanoyl-CoA + sphinganine -> hexacosanoyl ceramide + CoA (main substrate)
Activators (+): acyl-coenzyme A-binding protein (increases the activity of the enzyme by 7fold); high-speed liver cytosol from wild type mice activates enzyme activity, whereas cytosol from acyl-coenzyme A-binding protein knock-out mice does not
Expression: down-regulated (enzyme activity is significantly reduced in the testes of acyl-coenzyme A-binding protein-deficient mice)
Source tissue: testis
Variants: W15R (catalytically inactive)
Cloning: expressed in HEK-293T cells
Names used: CerS3; sphingoid base N-ultra-long-chain fatty acyl-coA transferase

Mizutani, Y.; Kihara, A.; Chiba, H.; Tojo, H.; Igarashi, Y. 2-Hydroxy-ceramide synthesis by ceramide synthase family enzymatic basis for the preference of FA chain length (2008), J. Lipid Res., 49, 2356-2364 .
Organisms: Homo sapiens
Protein: CERS3 (Q8IU89)
Natural substrates and products: an ultra-long-chain fatty acyl-CoA + a sphingoid base -> an ultra-long-chain ceramide + CoA; sphingosine + behenoyl-CoA -> N-behenoylsphingosine + CoA; sphingosine + eicosanoyl-CoA -> N-eicosanoylsphingosine + CoA; sphingosine + lignoceroyl-CoA -> N-lignoceroylsphingosine + CoA; sphingosine + palmitoyl-CoA -> N-palmitoylsphingosine + CoA; sphingosine + stearoyl-CoA -> N-stearoylsphingosine + CoA
Substrates and products: behenoyl-CoA + dihydrosphingosine -> CoA + N-behenoyldihydrosphingosine; lignoceroyl-CoA + dihydrosphingosine -> CoA + N-lignoceroyldihydrosphingosine (highest activity); isozyme CerS3 exhibits broad substrate specificity toward medium- to long-chain fatty acyl-CoAs (short-chain having less than C18, medium-chain with C18-C22, and long-chain with more than C22). In HEK-293T cells overproducing both CerS3 and 4-hydroxysphinganine ceramide fatty acyl 2-hydroxylase (FA2H), no 2-hydroxy-C16:0-ceramide is detected, but both medium- and long-chain 2-hydroxy-ceramides. CerS3 may use both medium- and long-chain 2-hydroxy-fatty acyl-CoAs as substrates; the enzyme can also use both medium- and long-chain 2-hydroxy-fatty acyl-CoAs as substrates; sphingosine + 2-hydroxybehenoyl-CoA -> N-2-hydroxybehenoylsphingosine + CoA; sphingosine + 2-hydroxyeicosanoyl-CoA -> N-2-hydroxyeicosanoylsphingosine + CoA; sphingosine + 2-hydroxylignoceroyl-CoA -> N-2-hydroxylignoceroylsphingosine + CoA; sphingosine + 2-hydroxypalmitoyl-CoA -> N-2-hydroxypalmitoylsphingosine + CoA; sphingosine + 2-hydroxystearoyl-CoA -> N-2-hydroxystearoylsphingosine + CoA; stearoyl-CoA + dihydrosphingosine -> CoA + N-stearoyldihydrosphingosine
Inhibitors (-): fumonisin B1
Function: malfunction (profiles of non-hydroxylated and 2-hydroxy-ceramides in transgenic HeLa cells expressing different CerS isozymes and or different specific interfence RNAs, overview); physiological function (isozyme CerS3 may be important in ceramide and 2-hydroxy-ceramide synthesis in epidermis. Differences in the expression patterns of CerS family members may play an important role in the production of the CER/2-hydroxy ceramide (CER) compositions of different chain lengths observed in different cell types and even in the altered production that occurring during keratinocyte differentiation)
Expression: up-regulated (enzyme mRNA expression significantly increases and remains high throughout keratinocyte differentiation)
Source tissue: epidermis; keratinocyte; keratinocyte (epidermal, expression analysis of the CerS family members during keratinocyte differentiation, overview. Upon differentiation, CerS3 mRNA expression significantly increases and remains high throughout differentiation)
Variants: profiles of non-hydroxylated and 2-hydroxy-ceramides in transgenic HeLa cells expressing different CerS isozymes and or different specific interfence RNAs, overview
pH optimum: 7.5 (assay at)
Temperature optimum: 37 °C (assay at)
Cloning: expressed in HEK-293T cells; gene CERS3, recombinant expression in HEK-293T cells, quantitative real-time quantitative PCR enzyme expression analysis
Names used: ceramide synthase 3; CerS3; LASS3; longevity assurance homologue 3

Lim, X.Y.; Pickford, R.; Don, A.S. Assaying ceramide synthase activity in vitro and in living cells using liquid chromatography-mass spectrometry (2016), Methods Mol. Biol., 1376, 11-22 .
Organisms: Homo sapiens
Protein: CERS3 (Q8IU89)
Natural substrates and products: CERS3 transfers much longer chain fatty acids (C26, C28), forming highly hydrophobic ceramides that are a very important part of the water barrier function of skin; sphingosine + cerotoyl-CoA -> N-cerotoylsphingosine + CoA; sphingosine + montanoyl-CoA -> N-montanoylsphingosine + CoA
Substrates and products: CERS activity is assayed using LC-MS/MS for product quantification, crude extracts containing cell membranes are firstly prepared from tissues or cultured cells, reactions contain deuterated dihydrosphingosine (or sphingosine) and a fatty acid substrate linked to CoA (C16:0 to C24:0/24:1), detailed method descritpion and evaluation, overview
Inhibitors (-): fumonisin B1
Function: physiological function (ceramides are synthesized by ceramide synthases through the addition of a variable length fatty acid to the amine group of a sphingoid base. In mammalian cells, the sphingoid base used for de novo ceramide synthesis is usually the C18:0 lipid dihydrosphingosine. Ceramide synthesis is catalyzed by a family of six ceramide synthases (CERS1-6), each of which preferentially transfers fatty acids of different lengths to the amine group of dihydrosphingosine)
Localisation: cell membrane
Source tissue: skin
pH optimum: 7.4 (assay at)
Temperature optimum: 37 °C (assay at)
Names used: ceramide synthase 3; CerS3

Mizutani, Y.; Sun, H.; Ohno, Y.; Sassa, T.; Wakashima, T.; Obara, M.; Yuyama, K.; Kihara, A.; Igarashi, Y. Cooperative synthesis of ultra long-chain fatty acid and ceramide during keratinocyte differentiation (2013), PLoS ONE, 8, e67317 .
Organisms: Homo sapiens, Mus musculus
Natural substrates and products: an ultra-long-chain fatty acyl-CoA + a sphingoid base -> an ultra-long-chain ceramide + CoA [Mus musculus, Homo sapiens]
Substrates and products: behenoyl-CoA + a sphingoid base -> behenoyl ceramide + CoA [Mus musculus, Homo sapiens]; hexacosanoyl-CoA + a sphingoid base -> hexacosanoyl ceramide + CoA [Mus musculus, Homo sapiens]
Function: malfunction (enzyme knockdown causes a reduction in the elongase activities toward ultra-long-chain acyl-CoAs) [Mus musculus, Homo sapiens]; metabolism (the enzyme positively regulates very-long chain and ultra-long-chain fatty acid synthesis in keratinocytes. The enzyme regulates activities of ELOVL1 and ELOVL4 in differentiated keratinocytes) [Mus musculus, Homo sapiens]
Expression: up-regulated (enzyme mRNA increases during keratinocyte differentiation) [Mus musculus, Homo sapiens]
Source tissue: epidermis [Mus musculus, Homo sapiens]; keratinocyte [Mus musculus, Homo sapiens]
Subunits: x * 35000, SDS-PAGE [Mus musculus, Homo sapiens]
Cloning: expressed in HEK-293T cells [Mus musculus, Homo sapiens]
Names used: CerS3 [Mus musculus, Homo sapiens]